EC 1.14.11.41: L-arginine hydroxylase (BRENDA)
Reaction: L-arginine + 2-oxoglutarate + O2 = (3S)-3-hydroxy-L-arginine + succinate + CO2
Class: Oxidoreductases > Acting on paired donors, with incorporation or reduction of molecular oxygen > With 2-oxoglutarate as one donor, and incorporation of one atom of oxygen into each donor
Synonyms: VioC
BRENDA pathways: arginine metabolism
MetaCyc pathways: ethene biosynthesis II (microbes)

Ju, J.; Ozanick, S.G.; Shen, B.; Thomas, M.,G. Conversion of (2S)-arginine to (2S,3R)-capreomycidine by VioC and VioD from the viomycin biosynthetic pathway of Streptomyces sp. strain ATCC11861 (2004), Chembiochem, 5, 1281-1285.
Organisms: Streptomyces sp., Streptomyces sp. ATCC 11861
Substrates and products: L-arginine + 2-oxoglutarate + O2 -> (3S)-3-hydroxy-L-arginine + succinate + CO2 [Streptomyces sp., Streptomyces sp. ATCC 11861]
Function: physiological function (the enzyme is involved in the biosynthesis of viomycin (an antibiotic of the tuberactinomycin family)) [Streptomyces sp.]
pH optimum: 7.5 (assay at) [Streptomyces sp.]
Cloning: overexpression in Escherichia coli with an N-terminal hexahistidine affinity tag [Streptomyces sp.]
Names used: VioC [Streptomyces sp.]

Helmetag, V.; Samel, S.A.; Thomas, M.G.; Marahiel, M.A.; Essen, L.O. Structural basis for the erythro-stereospecificity of the L-arginine oxygenase VioC in viomycin biosynthesis (2009), FEBS J., 276, 3669-3682.
Organisms: Streptomyces vinaceus
Protein: vioC (Q6WZB0)
Substrates and products: L-arginine + 2-oxoglutarate + O2 -> (3S)-3-hydroxy-L-arginine + succinate + CO2 (L-arginine is the preferred substrate); L-canavanine + 2-oxoglutarate + O2 -> ? + succinate + CO2; L-homoarginine + 2-oxoglutarate + O2 -> (3S)-N6-(diaminomethylidene)-3-hydroxy-L-lysine + succinate + CO2; no activity with D-arginine, NG-methyl-L-arginine, NG-hydroxynor-L-arginine
Metals and ions: Fe2+ (Fe2+-dependent enzyme)
KM: 1.16 mM for L-canavanine (pH 8.0, 30°C); 3.4 mM for L-arginine (pH 8.0, 30°C); 7.05 mM for L-homoarginine (pH 8.0, 30°C)
kcat: 1.22 s-1 for L-canavanine (pH 8.0, 30°C); 13.85 s-1 for L-homoarginine (pH 8.0, 30°C); 43.5 s-1 for L-arginine (pH 8.0, 30°C)
kcat/KM: 1.05 mM-1 s-1 for L-canavanine (pH 8.0, 30°C); 1.96 mM-1 s-1 for L-homoarginine (pH 8.0, 30°C); 12.8 mM-1 s-1 for L-arginine (pH 8.0, 30°C)
Function: physiological function (the enzyme is involved in the biosynthesis of the tuberactinomycin antibiotic viomycin)
Subunits: x * 41600, SDS-PAGE
Molecular weight: 41600 Da (x * 41600, SDS-PAGE)
pH optimum: 8 (assay at)
Temperature optimum: 30 °C (assay at)
Crystal structure: sitting drop vapor-diffusion method. The crystal structures of VioC are determined in complexes with the cofactor Fe(II), the substrate L-arginine, the product (2S,3S)-hydroxyarginine and the coproduct succinate at 1.11.3 A resolution
Cloning: expression in Escherichia coli BL21
Purification: expressed as a fusion protein with an N-terminal hexahistidine tag in Escherichia coli BL21(DE3)
Names used: VioC